Reaction: NADH (MNXM10) + acetyl-CoA (MNXM1104266) + succinyl-CoA (MNXM1104774) + H(+) (MNXM1) + H2O2 (MNXM732620) = hexanedioyl-CoA (MNXM1104115) + CoA (MNXM727276) + O2 (MNXM735438) + NAD(+) (MNXM8) + H2O (WATER)
Mass and charge balanced.

The same reaction in each source database:
- BiGG: Acetyl-CoA + Hydrogen peroxide + H+ + Nicotinamide adenine dinucleotide - reduced + Succinyl-CoA = Coenzyme A + H2O H2O + Nicotinamide adenine dinucleotide + O2 O2 + Adipoyl-CoA; 5-Carboxypentanoyl-CoA
- VMH: Nicotinamide adenine dinucleotide + Coenzyme A + O2 + Water + adipoylcoa => h + Nicotinamide adenine dinucleotide - reduced + Acetyl-CoA + Hydrogen peroxide + Succinyl-CoA

Names: Fatty Acid Beta Oxidation (C6Dc->C4Dc), Peroxisomal

Source identifiers: BiGG FAOXC6DCC4DCx, VMH FAOXC6DCC4DCx
MetaNetX MNXR157407
